Polysialic acid O-acetyltransferase (gene NEUO, UniProt A1ADJ6, HMDBP14214); also called Capsule O-acetyl transferase

Organism: Escherichia coli APEC O1
EC: 2.3.1.136
Specific function: Catalyzes the O-acetylation of capsular polymeric sialic acid. Shows high substrate specificity toward polymers of sialic acid that contains a large number of residues.
Domains: Hexapep; (PF00132)

Gene Ontology
Molecular function: polysialic-acid O-acetyltransferase activity

References
PMID 17293413, PMID 15809431, PMID 17519228, PMID 21390252